Pathway figure: Graph of the IL-17 signaling pathway in KEGG database
Paper: The activation of IL-17 signaling pathway promotes pyroptosis in pneumonia-induced sepsis. Li-Li Li, et al. Ann Transl Med. 2020 Jun;8(11):674. PMC7327349, SF1
Possible Homo sapiens genes, matched automatically to the figure's text: IL17A, TCF3, MPI, FADD, CCL17, AGRP, TRA, ELL, CROT, TRAF1, TRAF2, TRAF3, TRAF5, TRAF6, TRAF4, TRAF7, CHUK, IKBKG, IKBKB, DDX43, PLG, TIE1, MAPK14, MAPK3, MAPK8, MAPK11, MAPK13, MAPK12, MAPK1, MAPK9, MAPK10, ACADM, LCN2, MMP3, MMP9, REM1, IFNA1, SERPINF2

Caption: The graph of the IL-17 signaling pathway in KEGG database.
